Kinetic measurements of one enzymatic reaction
Acinetobacter calcoaceticus (subsp. anitratus): citrate synthase (unknown stereospecificity) (EC 2.3.3.16), gltA (P20902). Source: Chimeric allosteric citrate synthases: construction and properties of citrate synthases containing domains from two different enzymes (PMID 1524432).
  reverse direction
  reverse direction; activated by KCl
  reverse direction; rate law Ordered Bi Bi; recombinant; 21 °C; Ki(Oxaloacetate) 2.8e-06 ± 4e-07 M, Km(Acetyl-CoA) 0.00011 ± 8e-06 M, Km(Oxaloacetate) 1.05e-05 ± 8e-07 M, kcat 74 ± 3 s^-1
  reverse direction; activated by KCl; rate law Ordered Bi Bi; recombinant; 21 °C; Km(Acetyl-CoA) 3.5e-05 ± 2e-06 M, Ki(Oxaloacetate) 8e-06 ± 8e-07 M, concentration(KCl) 0.1 M, Km(Oxaloacetate) 7.2e-06 ± 4e-07 M, kcat 78 ± 2 s^-1
  reverse direction; inhibited by NADH
  reverse direction; activated by AMP; inhibited by NADH
Acinetobacter calcoaceticus (subsp. anitratus): citrate synthase (unknown stereospecificity) (EC 2.3.3.16), gltA (P20902). Source: Bacterial citrate synthases: purification, molecular weight and kinetic mechanism (PMID 4211224).
  reverse direction; rate law Random sequential; pH 7.8, 30 °C; Km(Oxaloacetate) 0.0001 M, concentration(Oxaloacetate) 0 to 0.0003 M, Km(Acetyl-CoA) 0.0001 M, concentration(unknown compound) 2e-05 mg/ml, concentration(Acetyl-CoA) 0 to 0.00012 M, kcat 941.7 s^-1
  reverse direction; activated by KCl; rate law Random sequential; pH 7.8, 30 °C; Km(Oxaloacetate) 0.0001 M, concentration(Oxaloacetate) 0 to 0.0003 M, concentration(Acetyl-CoA) 0 to 0.00012 M, concentration(unknown compound) 2e-05 mg/ml, Km(Acetyl-CoA) 3e-05 M, concentration(KCl) 0.1 M
Arthrobacter sp.: citrate synthase (unknown stereospecificity) (EC 2.3.3.16), gltA (O34002). Source: Cold-active citrate synthase: mutagenesis of active-site residues (PMID 11707611).
  reverse direction; rate law Michaelis-Menten; recombinant; pH 8, 23 °C; Km(Acetyl-CoA) 0.0002 ± 1.4e-05 M, concentration(Oxaloacetate) 7e-05 M, kcat/Km(Acetyl-CoA) 0.0009 ± 0.0001 M^-1 s^-1, kcat 18 ± 2 s^-1
  reverse direction
  reverse direction; rate law Michaelis-Menten; recombinant; pH 8, 23 °C; kcat 18 ± 2 s^-1, concentration(Acetyl-CoA) 0.002 M, Km(Oxaloacetate) 7e-06 ± 1e-06 M
Azotobacter vinelandii: homocitrate synthase (EC 2.3.3.14), nifV (P05342). Source: Purification of the Azotobacter vinelandii nifV- encoded homocitrate synthase (PMID 9294461).
  reverse direction; recombinant; pH 8; Vmax 5.833e-06 mol s^-1 g^-1, concentration(Acetyl-CoA) 0.0002 M, Km(Oxaloacetate) 0.00283 M
Azotobacter vinelandii: citrate synthase (unknown stereospecificity) (EC 2.3.3.16). Source: Bacterial citrate synthases: purification, molecular weight and kinetic mechanism (PMID 4211224).
  reverse direction; rate law Random sequential; pH 7.8, 30 °C; Km(Oxaloacetate) 2e-05 M, concentration(Oxaloacetate) 0 to 0.0003 M, concentration(Acetyl-CoA) 0 to 0.00012 M, concentration(unknown compound) 2e-05 mg/ml, kcat 2083 s^-1, Km(Acetyl-CoA) 8e-05 M
  reverse direction; activated by KCl; rate law Random sequential; pH 7.8, 30 °C; concentration(KCl) 0.1 M, concentration(unknown compound) 2e-05 mg/ml, Km(Acetyl-CoA) 3e-05 M, Km(Oxaloacetate) 1e-05 M, concentration(Oxaloacetate) 0 to 0.0003 M, concentration(Acetyl-CoA) 0 to 0.00012 M
  reverse direction; inhibited by ATP; rate law Competitive inhibition; pH 7.8, 30 °C; concentration(unknown compound) 2e-05 mg/ml, Ki(ATP) 0.00075 M, concentration(Oxaloacetate) 0.0003 M, concentration(Acetyl-CoA) 0 to 0.00012 M
  reverse direction; inhibited by ATP; rate law Noncompetitive inhibition; pH 7.8, 30 °C; concentration(Acetyl-CoA) 0.00012 M, concentration(unknown compound) 2e-05 mg/ml, concentration(Oxaloacetate) 0 to 0.0003 M, Ki(ATP) 0.002 M
Bacillus subtilis: citrate synthase (unknown stereospecificity) (EC 2.3.3.16).
  reverse direction; kcat 100 s^-1, Km(Acetyl-CoA) 6.5e-06 to 2.2e-05 M, Vmax 0.001167 mol s^-1 g^-1, Km(Oxaloacetate) 7e-06 to 1.5e-05 M
Bacillus subtilis: citrate synthase (unknown stereospecificity) (EC 2.3.3.16). Source: Bacterial citrate synthases: purification, molecular weight and kinetic mechanism (PMID 4211224).
  reverse direction; rate law Random sequential; pH 7.8, 30 °C; Km(Oxaloacetate) 3e-05 M, concentration(Oxaloacetate) 0 to 0.0003 M, concentration(Acetyl-CoA) 0 to 0.00012 M, concentration(unknown compound) 2e-05 mg/ml, Km(Acetyl-CoA) 6e-05 M
  reverse direction; activated by KCl; rate law Random sequential; pH 7.8, 30 °C; concentration(KCl) 0.1 M, Km(Oxaloacetate) 3e-05 M, concentration(unknown compound) 2e-05 mg/ml, concentration(Oxaloacetate) 0 to 0.0003 M, concentration(Acetyl-CoA) 0 to 0.00012 M, Km(Acetyl-CoA) 4e-05 M
  reverse direction; inhibited by ATP; rate law Noncompetitive inhibition; pH 7.8, 30 °C; concentration(Oxaloacetate) 0.0003 M, concentration(Acetyl-CoA) 0 to 0.00012 M, concentration(unknown compound) 2e-05 mg/ml, Ki(ATP) 0.001 M
Bacillus subtilis: citrate synthase (unknown stereospecificity) (EC 2.3.3.16), citZ (P39120). Source: Characterization of the major citrate synthase of Bacillus subtilis (PMID 8655569).
  reverse direction; inhibited by ATP; rate law Competitive inhibition; Ki(ATP) 0.00081 M
Bos taurus: citrate (Si)-synthase (EC 2.3.3.1), CS (Q29RK1). Source: Inhibition of citrate synthase by succinyl-CoA and other metabolites (PMID 11946076).
  reverse direction; tissue heart; rate law Rapid equilibrium; pH 7.4, 21 °C; Km(Oxaloacetate) 1.6e-06 M, Km(Acetyl-CoA) 8e-06 M, concentration(unknown compound) 1e-08 to 1e-07 M, concentration(Acetyl-CoA) 2e-06 to 0.0001 M, concentration(Oxaloacetate) 1e-06 to 1e-05 M
  reverse direction; tissue heart; inhibited by ATP; rate law Inhibition; pH 7.4, 21 °C; concentration(unknown compound) 1e-08 to 1e-07 M, Ki(ATP) 0.00095 M, concentration(ATP) 0 to 0.008 M
  reverse direction; tissue heart; rate law Product inhibition; pH 7.4, 21 °C; Ki(Coenzyme A) 6.7e-05 M, concentration(unknown compound) 1e-08 to 1e-07 M
  reverse direction; tissue heart; inhibited by Succinyl-CoA; rate law Inhibition; pH 7.4, 21 °C; Ki(Succinyl-CoA) 0.00013 M, concentration(unknown compound) 1e-08 to 1e-07 M
  reverse direction; tissue heart; inhibited by Propanoyl-CoA; rate law Inhibition; pH 7.4, 21 °C; Ki(Propanoyl-CoA) 5e-05 M, concentration(unknown compound) 1e-08 to 1e-07 M
  reverse direction; tissue heart; rate law Product inhibition; pH 7.4, 21 °C; concentration(unknown compound) 1e-08 to 1e-07 M, Ki(Citrate) 0.0016 M
Clostridium kluyveri: citrate (Re)-synthase (EC 2.3.3.3), CKL_0973 (A5N6T4). Source: Re-citrate synthase from Clostridium kluyveri is phylogenetically related to homocitrate synthase and isopropylmalate synthase rather than to Si-citrate synthase (PMID 17400742).
  reverse direction; recombinant; pH 8, 25 °C; concentration(Acetyl-CoA) 1e-07 M, specific enz. activity 2.167e-05 katal g^-1, Km(Oxaloacetate) 4e-05 M
  reverse direction; recombinant; pH 8, 25 °C; concentration(Oxaloacetate) 0.0002 M, Km(Acetyl-CoA) 5e-05 M, specific enz. activity 2.167e-05 katal g^-1
  reverse direction; inhibited by p-Chloromercuribenzoate
Dehalococcoides mccartyi: citrate (Re)-synthase (EC 2.3.3.3), cbdbA1708 (P0DO96). Source: Identification and characterization of a re-citrate synthase in Dehalococcoides strain CBDB1 (PMID 21784924).
  reverse direction; cofactor Mn2+; rate law Michaelis-Menten; recombinant; pH 8; concentration(unknown compound) 0.25 mg/ml, concentration(Oxaloacetate) 0.0002 M, Vmax 9.1e-06 M s^-1, concentration(Acetyl-CoA) 1e-05 to 0.0003 M, Km(Acetyl-CoA) 7.5e-05 M, concentration(Mn2+) 0.0002 M
  reverse direction; cofactor Mn2+; rate law Michaelis-Menten; recombinant; pH 8; Vmax 1.12e-05 M s^-1, Km(Oxaloacetate) 5e-05 M, concentration(Mn2+) 0.0002 M, concentration(unknown compound) 0.25 mg/ml, concentration(Acetyl-CoA) 0.0001 M, concentration(Oxaloacetate) 5e-06 to 0.00025 M
Escherichia coli: citrate (Si)-synthase (EC 2.3.3.1).
  reverse direction; rate law Sequential ordered Bi Bi; pH 7.8, 20 °C; kcat 81 ± 6 s^-1, Km(Acetyl-CoA) 0.00012 ± 2e-05 M, Ki(Oxaloacetate) 3.3e-05 ± 7e-06 M, concentration(Acetyl-CoA) 0.0001 M, Km(Oxaloacetate) 2.6e-05 ± 5e-06 M, concentration(Oxaloacetate) 0.0001 M
  reverse direction; rate law Competitive inhibition; pH 7.8, 20 °C; Ki(2-Oxoglutarate) 9.3e-05 ± 1.8e-05 M
Escherichia coli: citrate (Si)-synthase (EC 2.3.3.1), gltA (P0ABH7). Source: Active Site Mutants of Escherichia coli Citrate Synthase. Effects of Mutations on Catalytic and Allosteric Properties (PMID 8276829).
  reverse direction; rate law Sequential ordered Bi Bi; pH 7.8, 20 °C; Ki(Oxaloacetate) 3.3e-05 ± 7e-06 M, concentration(Oxaloacetate) 0.0001 M, Km(Oxaloacetate) 2.6e-05 ± 5e-06 M, Km(Acetyl-CoA) 0.00012 ± 2e-05 M, kcat 81 ± 6 s^-1, concentration(Acetyl-CoA) 0.0001 M
  reverse direction
  reverse direction; inhibited by 2-Oxoglutarate
  reverse direction; inhibited by 2-Oxoglutarate; rate law Competitive inhibition; pH 7.8, 20 °C; Ki(2-Oxoglutarate) 0.00076 ± 0.00025 M
Escherichia coli: citrate synthase (unknown stereospecificity) (EC 2.3.3.16). Source: Variant tricarboxylic acid cycle in Mycobacterium tuberculosis: identification of alpha-ketoglutarate decarboxylase (PMID 16027371).
  reverse direction
Escherichia coli: citrate synthase (unknown stereospecificity) (EC 2.3.3.16), gltA (P0ABH7). Source: Chimeric allosteric citrate synthases: construction and properties of citrate synthases containing domains from two different enzymes (PMID 1524432).
  reverse direction
  reverse direction; activated by KCl
  reverse direction; recombinant; 21 °C; Km(Oxaloacetate) 2.1e-05 ± 5e-06 M, Km(Acetyl-CoA) 0.0007 ± 7e-05 M, concentration(Oxaloacetate) 0 to 0.0002 M, kcat 58 ± 4 s^-1, concentration(Acetyl-CoA) 0 to 0.001 M
  reverse direction; activated by KCl; rate law Ordered Bi Bi; recombinant; 21 °C; concentration(KCl) 0.1 M, Km(Acetyl-CoA) 0.00012 ± 2e-05 M, kcat 81 ± 6 s^-1, Ki(Oxaloacetate) 3.3e-05 ± 7e-06 M, Km(Oxaloacetate) 2.6e-05 ± 5e-06 M
  reverse direction; inhibited by NADH
  reverse direction; activated by AMP; inhibited by NADH
Escherichia coli: citrate synthase (unknown stereospecificity) (EC 2.3.3.16), gltA (P0ABH7). Source: Escherichia coli citrate synthase. Purification and the effect of potassium on some properties (PMID 4900996).
  reverse direction; activated by K+; rate law Michaelis-Menten; pH 8.1, 27 °C; concentration(K+) 0.1 M, concentration(Oxaloacetate) 0.0005 M, Km(Acetyl-CoA) 0.00011 M
  reverse direction; activated by K+; rate law Michaelis-Menten; pH 8.1, 27 °C; concentration(Acetyl-CoA) 0.0005 M, Km(Oxaloacetate) 2.1e-05 M, concentration(K+) 0.1 M
Gallus gallus: citrate (Si)-synthase (EC 2.3.3.1), CS (P23007). Source: Purification and physicochemical characterization of chicken heart citrate synthase (PMID 6406280).
  reverse direction; tissue heart; rate law Ternary Complex Mechanism; pH 8.1, 25 °C; concentration(Acetyl-CoA) 7e-06 to 5e-05 M, concentration(Oxaloacetate) 1.5e-05 to 0.0001 M, Km(Acetyl-CoA) 4.3e-06 M, Km(Oxaloacetate) 5.9e-06 M
Halobacterium volcanii: citrate synthase (unknown stereospecificity) (EC 2.3.3.16), citZ (D4GS06). Source: Expression, reactivation, and purification of enzymes from Haloferax volcanii in Escherichia coli (PMID 10397837).
  reverse direction; recombinant; pH 8, 30 °C; Vmax 0.0006 ± 7e-05 katal g^-1, Km(Oxaloacetate) 2.7e-05 ± 1e-06 M, concentration(Oxaloacetate) 0.0002 M, Km(Acetyl-CoA) 0.000123 ± 1.2e-05 M, concentration(Acetyl-CoA) 0.00015 M
Helicobacter pylori: citrate synthase (unknown stereospecificity) (EC 2.3.3.16).
  reverse direction; pH 7.4, 37 °C; Vmax 2.817e-06 ± 1.833e-07 mol s^-1 g^-1, concentration(Oxaloacetate) 0.005 M, Km(Acetyl-CoA) 0.000204 ± 3.4e-05 M, concentration(unknown compound) 0.489 mg/ml, concentration(Acetyl-CoA) 0.005 M, Km(Oxaloacetate) 0.000347 ± 4.3e-05 M
  reverse direction; rate law Competitive inhibition; pH 7.4, 37 °C; Ki(ATP) 0.013 ± 0.0015 M, concentration(Acetyl-CoA) 0.002 M, concentration(Oxaloacetate) 0.002 M
Mycobacterium bovis: citrate synthase (unknown stereospecificity) (EC 2.3.3.16). Source: Variant tricarboxylic acid cycle in Mycobacterium tuberculosis: identification of alpha-ketoglutarate decarboxylase (PMID 16027371).
  reverse direction
Mycobacterium smegmatis: citrate synthase (unknown stereospecificity) (EC 2.3.3.16). Source: Variant tricarboxylic acid cycle in Mycobacterium tuberculosis: identification of alpha-ketoglutarate decarboxylase (PMID 16027371).
  reverse direction
Mycobacterium tuberculosis: citrate synthase (unknown stereospecificity) (EC 2.3.3.16). Source: Variant tricarboxylic acid cycle in Mycobacterium tuberculosis: identification of alpha-ketoglutarate decarboxylase (PMID 16027371).
  reverse direction
Rattus norvegicus: citrate (Si)-synthase (EC 2.3.3.1), Cs (Q8VHF5). Source: Inhibition of citrate synthase by succinyl-CoA and other metabolites (PMID 11946076).
  reverse direction; tissue liver; pH 7.4, 21 °C; concentration(unknown compound) 1e-08 to 1e-07 M, Km(Acetyl-CoA) 1e-05 M, concentration(Acetyl-CoA) 2e-06 to 0.0001 M
  reverse direction; tissue liver; inhibited by Succinyl-CoA; rate law Inhibition; pH 7.4, 21 °C; concentration(unknown compound) 1e-08 to 1e-07 M, Ki(Succinyl-CoA) 0.00014 M
Rattus norvegicus: citrate (Si)-synthase (EC 2.3.3.1), Cs (Q8VHF5). Source: Purification of rat heart and rat liver citrate synthases. Physical, kinetic, and immunological studies (PMID 4995747).
  reverse direction; tissue liver; pH 8.1, 28 °C; concentration(Oxaloacetate) 1.25e-06 to 5e-06 M, Km(Acetyl-CoA) 2.8e-06 M, Km(Oxaloacetate) 3.6e-06 M, concentration(Acetyl-CoA) 5e-06 to 2.5e-05 M, kcat 216.7 s^-1
  reverse direction; tissue heart; pH 8.1, 28 °C; Km(Oxaloacetate) 5e-06 M, kcat 216.7 s^-1, concentration(Acetyl-CoA) 5e-06 to 4e-05 M, Km(Acetyl-CoA) 4.6e-06 M, concentration(Oxaloacetate) 2e-06 to 1e-05 M
  reverse direction; tissue heart; inhibited by ATP; rate law Competitive inhibition; pH 8.1, 28 °C; concentration(ATP) 0 to 0.005 M, concentration(Acetyl-CoA) 1e-05 to 5e-05 M, Ki(ATP) 0.0007 M, concentration(Oxaloacetate) 5e-06 M
  reverse direction; tissue liver; inhibited by ATP; rate law Competitive inhibition; pH 8.1, 28 °C; concentration(ATP) 0 to 0.005 M, concentration(Acetyl-CoA) 1e-05 to 5e-05 M, Ki(ATP) 0.0007 M, concentration(Oxaloacetate) 5e-06 M
  reverse direction; tissue liver; inhibited by ATP; rate law Noncompetitive inhibition; pH 8.1, 28 °C; concentration(Acetyl-CoA) 1e-05 M, concentration(Oxaloacetate) 5e-06 to 5e-05 M, Ki(ATP) 0.002 M, concentration(ATP) 0 to 0.005 M
  reverse direction; tissue heart; inhibited by ATP; rate law Noncompetitive inhibition; pH 8.1, 28 °C; concentration(Acetyl-CoA) 1e-05 M, concentration(Oxaloacetate) 5e-06 to 5e-05 M, concentration(ATP) 0 to 0.005 M, Ki(ATP) 0.0017 M
Rattus norvegicus: citrate (Si)-synthase (EC 2.3.3.1), Cs (Q8VHF5). Source: The kinetic properties of citrate synthase from rat liver mitochondria (PMID 5820645).
  reverse direction; tissue liver; rate law Random Bi Bi; pH 7.4, 25 °C; Km(Acetyl-CoA) 1.62e-05 ± 4e-07 M, concentration(Oxaloacetate) 1.3e-06 M, concentration(unknown compound) 1.667e-07 to 2.5e-07 katal l^-1
  reverse direction; tissue liver; rate law Random Bi Bi; pH 7.4, 25 °C; concentration(Oxaloacetate) 2.5e-06 M, Km(Acetyl-CoA) 1.69e-05 ± 7e-07 M, concentration(unknown compound) 1.667e-07 to 2.5e-07 katal l^-1
  reverse direction; tissue liver; rate law Random Bi Bi; pH 7.4, 25 °C; concentration(Oxaloacetate) 3.5e-06 M, Km(Acetyl-CoA) 1.49e-05 ± 9e-07 M, concentration(unknown compound) 1.667e-07 to 2.5e-07 katal l^-1
  reverse direction; tissue liver; rate law Random Bi Bi; pH 7.4, 25 °C; concentration(unknown compound) 1.667e-07 to 2.5e-07 katal l^-1, concentration(Oxaloacetate) 5.6e-06 M, Km(Acetyl-CoA) 1.57e-05 ± 1.3e-06 M
  reverse direction; tissue liver; rate law Random Bi Bi; pH 7.4, 25 °C; concentration(Oxaloacetate) 1.06e-05 M, concentration(unknown compound) 1.667e-07 to 2.5e-07 katal l^-1, Km(Acetyl-CoA) 1.66e-05 ± 5e-07 M
  reverse direction; tissue liver; rate law Random Bi Bi; pH 7.4, 25 °C; Km(Oxaloacetate) 2.03e-06 ± 4e-08 M, concentration(Acetyl-CoA) 3.5e-06 M, concentration(unknown compound) 1.667e-07 to 2.5e-07 katal l^-1
  reverse direction; tissue liver; rate law Random Bi Bi; pH 7.4, 25 °C; concentration(unknown compound) 1.667e-07 to 2.5e-07 katal l^-1, Km(Oxaloacetate) 1.87e-06 ± 2.6e-07 M, concentration(Acetyl-CoA) 7e-06 M
  reverse direction; tissue liver; rate law Random Bi Bi; pH 7.4, 25 °C; Km(Oxaloacetate) 1.9e-06 ± 1.7e-07 M, concentration(Acetyl-CoA) 1.4e-05 M, concentration(unknown compound) 1.667e-07 to 2.5e-07 katal l^-1
  reverse direction; tissue liver; rate law Random Bi Bi; pH 7.4, 25 °C; concentration(unknown compound) 1.667e-07 to 2.5e-07 katal l^-1, Km(Oxaloacetate) 1.96e-06 ± 9e-08 M, concentration(Acetyl-CoA) 2.75e-05 M
  reverse direction; tissue liver; rate law Random Bi Bi; pH 7.4, 25 °C; concentration(unknown compound) 1.667e-07 to 2.5e-07 katal l^-1, Km(Oxaloacetate) 1.96e-06 ± 1.2e-07 M, concentration(Acetyl-CoA) 5.5e-05 M
  reverse direction; tissue liver; inhibited by AMP; rate law Competitive inhibition; pH 7.4, 25 °C; concentration(AMP) 0.004 M, concentration(Oxaloacetate) 3.4e-05 M, concentration(unknown compound) 1.667e-07 to 2.5e-07 katal l^-1, Km(Acetyl-CoA) 2.75e-05 ± 2.2e-06 M, Ki(AMP) 0.0067 M
  reverse direction; tissue liver; inhibited by ADP; rate law Competitive inhibition; pH 7.4, 25 °C; Km(Acetyl-CoA) 6.56e-05 ± 3.8e-06 M, concentration(unknown compound) 1.667e-07 to 2.5e-07 katal l^-1, concentration(ADP) 0.004 M, concentration(Oxaloacetate) 3.4e-05 M, Ki(ADP) 0.0014 M
  reverse direction; tissue liver; inhibited by ATP; rate law Competitive inhibition; pH 7.4, 25 °C; concentration(unknown compound) 1.667e-07 to 2.5e-07 katal l^-1, Km(Acetyl-CoA) 0.000143 ± 5e-06 M, concentration(ATP) 0.004 M, Ki(ATP) 0.00055 M, concentration(Oxaloacetate) 3.4e-05 M
  reverse direction; tissue liver; inhibited by AMP; rate law Competitive inhibition; pH 7.4, 25 °C; concentration(AMP) 0.004 M, Km(Oxaloacetate) 3.5e-06 ± 6e-07 M, concentration(unknown compound) 1.667e-07 to 2.5e-07 katal l^-1, concentration(Acetyl-CoA) 8.4e-05 M
  reverse direction; tissue liver; inhibited by ADP; rate law Mixed inhibition; pH 7.4, 25 °C; concentration(Acetyl-CoA) 8.4e-05 M, concentration(unknown compound) 1.667e-07 to 2.5e-07 katal l^-1, Km(Oxaloacetate) 4.8e-06 ± 4e-07 M, concentration(ADP) 0.004 M
  reverse direction; tissue liver; inhibited by ATP; rate law Mixed inhibition; pH 7.4, 25 °C; Km(Oxaloacetate) 4.8e-06 ± 7e-07 M, concentration(ATP) 0.004 M, concentration(unknown compound) 1.667e-07 to 2.5e-07 katal l^-1, concentration(Acetyl-CoA) 8.4e-05 M
  reverse direction; tissue liver; inhibited by ATP; rate law Inhibition; pH 7.4, 25 °C; concentration(ATP) 0 to 0.003 M, Ki(ATP) 0.00025 M, concentration(Acetyl-CoA) 2e-06 to 2e-05 M, concentration(unknown compound) 1.667e-07 to 2.5e-07 katal l^-1, concentration(Oxaloacetate) 3.5e-06 M
  reverse direction; tissue liver; inhibited by ATP; rate law Noncompetitive inhibition; pH 7.4, 25 °C; concentration(unknown compound) 1.667e-07 to 2.5e-07 katal l^-1, concentration(Oxaloacetate) 2.8e-06 to 1.03e-05 M, concentration(Acetyl-CoA) 6e-05 M, Ki(ATP) 0.0023 M, concentration(ATP) 0 to 0.004 M
  reverse direction; tissue liver; inhibited by ATP; rate law Competitive inhibition; pH 7.4, 25 °C; concentration(Acetyl-CoA) 6e-05 M, concentration(unknown compound) 1.667e-07 to 2.5e-07 katal l^-1, concentration(Oxaloacetate) 7e-07 to 2.8e-06 M, Ki(ATP) 0.0012 M, concentration(ATP) 0 to 0.004 M
  reverse direction; tissue liver; inhibited by ATP; rate law Hill cooperative inhibition; pH 7.4, 25 °C; concentration(Oxaloacetate) 1e-06 M, concentration(ATP) 0 to 0.004 M, concentration(unknown compound) 1.667e-07 to 2.5e-07 katal l^-1, Hill coefficient(ATP) 2.5, concentration(Acetyl-CoA) 8e-06 M
Saccharomyces cerevisiae: citrate (Si)-synthase (EC 2.3.3.1), CIT1 (P00890). Source: Functional comparison of citrate synthase isoforms from S. cerevisiae (PMID 17570335).
  reverse direction; recombinant; pH 7.5, 37 °C; Km(Acetyl-CoA) 7.6e-05 ± 7e-06 M, concentration(Oxaloacetate) 0.005 M, kcat/Km(Acetyl-CoA) 1.5e+05 ± 1e+04 M^-1 s^-1, kcat 11.2 ± 0.4 s^-1
Saccharomyces cerevisiae: citrate (Si)-synthase (EC 2.3.3.1), CIT1 (P00890). Source: Ptc7p Dephosphorylates Select Mitochondrial Proteins to Enhance Metabolic Function (PMID 28076776).
  reverse direction; rate law Michaelis-Menten; recombinant; pH 7.4; Vmax 1.92e-06 ± 6e-08 M s^-1, concentration(Oxaloacetate) 5e-07 to 0.0005 M, concentration(Acetyl-CoA) 0.0003 M, Km(Oxaloacetate) 9.86e-06 ± 1.33e-06 M
  reverse direction
Saccharomyces cerevisiae: citrate (Si)-synthase (EC 2.3.3.1), CIT3 (P43635). Source: Functional comparison of citrate synthase isoforms from S. cerevisiae (PMID 17570335).
  reverse direction; recombinant; pH 7.5, 37 °C; concentration(Oxaloacetate) 0.005 M, kcat/Km(Acetyl-CoA) 9000 ± 2000 M^-1 s^-1, Km(Acetyl-CoA) 0.0012 ± 0.0002 M, kcat 11 ± 1 s^-1
Saccharomyces cerevisiae: homocitrate synthase (EC 2.3.3.14), LYS20 (P48570), LYS21 (Q12122). Source: Kinetic Mechanism of Histidine-Tagged Homocitrate Synthase from Saccharomyces cerevisiae (PMID 15362863).
  reverse direction; rate law Sequential ordered Bi Bi; pH 7.5, 25 °C; concentration(Oxaloacetate) 0.01 to 0.05 M, kcat/Km(Oxaloacetate) 2e+05 ± 1e+04 M^-1 s^-1, kcat 0.3 ± 0.02 s^-1, kcat/Km(Oxaloacetate) 9.8 ± 0.7 M^-1 s^-1, concentration(Acetyl-CoA) 1.25e-05 to 0.000125 M, Kd(Oxaloacetate) 0.0037 ± 2e-05 M, Km(Acetyl-CoA) 1.3e-06 ± 1e-08 M, Km(Oxaloacetate) 0.0255 ± 0.0001 M, Ki(Oxaloacetate) 0.14 ± 0.001 M
Sus scrofa: citrate (Si)-synthase (EC 2.3.3.1).
  reverse direction; recombinant; pH 8.1, 25 °C; Km(Oxaloacetate) 6e-06 ± 3.7e-06 M, kcat 96 ± 6.5 s^-1, concentration(Acetyl-CoA) 0.0001 M
  reverse direction; recombinant; pH 8.1, 25 °C; concentration(Oxaloacetate) 5e-05 M, Km(Acetyl-CoA) 1.63e-05 ± 1.5e-06 M, kcat 96 ± 6.5 s^-1
Sus scrofa: citrate (Si)-synthase (EC 2.3.3.1), CS (P00889). Source: Kinetic studies on citrate synthase from pig heart (PMID 4738722).
  reverse direction; tissue heart; rate law Ternary Complex Mechanism; pH 8.2, 26.5 °C; concentration(unknown compound) 2e-10 M, concentration(Acetyl-CoA) 0 to 6e-05 M, Km(Acetyl-CoA) 6e-06 M, Km(Oxaloacetate) 5e-06 M, concentration(Oxaloacetate) 1e-05 to 0.001 M
Talaromyces trachyspermus: citrate (Si)-synthase (EC 2.3.3.1). Source: Purification and some properties of citrate synthase from Penicillium spiculisporum (PMID 4681059).
  reverse direction; rate law Michaelis-Menten; pH 8.1, 25 °C; concentration(unknown compound) 0.00012 mg/ml, concentration(Oxaloacetate) 5e-05 M, concentration(Acetyl-CoA) 1e-05 to 0.0001 M, Km(Acetyl-CoA) 3e-05 M
  reverse direction; rate law Michaelis-Menten; pH 8.1, 25 °C; Km(Oxaloacetate) 1e-05 M, concentration(Oxaloacetate) 5e-06 to 5e-05 M, concentration(unknown compound) 0.00012 mg/ml, concentration(Acetyl-CoA) 0.0001 M
  reverse direction; inhibited by ATP; rate law Michaelis-Menten; pH 8.1, 25 °C; concentration(unknown compound) 0.00012 mg/ml, concentration(Acetyl-CoA) 1e-05 to 0.0001 M, concentration(Oxaloacetate) 5e-05 M, Km(Acetyl-CoA) 5e-05 M, concentration(ATP) 0.0025 M
  reverse direction; inhibited by ATP; rate law Michaelis-Menten; pH 8.1, 25 °C; concentration(Oxaloacetate) 5e-05 M, concentration(ATP) 0.005 M, concentration(Acetyl-CoA) 1e-05 to 0.0001 M, concentration(unknown compound) 0.00012 mg/ml, Km(Acetyl-CoA) 8e-05 M
  reverse direction; inhibited by ATP; rate law Competitive inhibition; pH 8.1, 25 °C; concentration(ATP) 0 to 0.005 M, Ki(ATP) 0.003 to 0.004 M, concentration(unknown compound) 0.00012 mg/ml, concentration(Acetyl-CoA) 1e-05 to 0.0001 M, concentration(Oxaloacetate) 5e-05 M
Teladorsagia circumcincta: citrate (Si)-synthase (EC 2.3.3.1). Source: The tricarboxylic acid cycle in L? Teladorsagia circumcincta: metabolism of acetyl CoA to succinyl CoA (PMID 21320492).
  reverse direction; tissue larva; rate law Michaelis-Menten; pH 8, 30 °C; concentration(Acetyl-CoA) 2e-05 to 0.0005 M, Vmax/Km(Acetyl-CoA) 0.03533 l g^-1 s^-1, Vmax 1.85e-06 ± 8.333e-08 mol s^-1 g^-1, Km(Acetyl-CoA) 4e-05 ± 1e-05 M, concentration(Oxaloacetate) 0.0005 M
  reverse direction; tissue larva; rate law Michaelis-Menten; pH 8, 30 °C; Km(Oxaloacetate) 6e-05 ± 1e-05 M, concentration(Acetyl-CoA) 0.0005 M, concentration(Oxaloacetate) 1e-05 to 0.0003 M, Vmax 1.85e-06 ± 8.333e-08 mol s^-1 g^-1
Thermosulfidibacter takaii: citrate synthase (unknown stereospecificity) (EC 2.3.3.16), gltA (A0A0S3QTD0). Source: A primordial and reversible TCA cycle in a facultatively chemolithoautotrophic thermophile (PMID 29420286).
  reverse direction; recombinant; 70 °C; Km(Acetyl-CoA) 5.63e-05 ± 7.4e-06 M, Vmax 0.004967 ± 0.0002167 mol s^-1 g^-1, concentration(Oxaloacetate) 0.003 M, kcat/Km(Acetyl-CoA) 4.44e+06 M^-1 s^-1, kcat 250 ± 11 s^-1, concentration(Acetyl-CoA) 0 to 0.0005 M, concentration(unknown compound) 5e-05 mg/ml
  reverse direction; recombinant; 70 °C; concentration(unknown compound) 5e-05 mg/ml, concentration(Oxaloacetate) 0 to 0.0003 M, Km(Oxaloacetate) 4.12e-05 ± 6.5e-06 M, kcat 200 ± 10 s^-1, concentration(Acetyl-CoA) 0.0002 M, Vmax 0.003983 ± 0.0002 mol s^-1 g^-1
  forward direction; recombinant; 70 °C; kcat 1.34 ± 0.03 s^-1, Vmax 2.667e-05 ± 6.667e-07 mol s^-1 g^-1, Km(Coenzyme A) 1.74e-05 ± 2.9e-06 M, kcat/Km(Coenzyme A) 7.71e+04 M^-1 s^-1, concentration(Citrate) 5e-06 M, concentration(Coenzyme A) 0 to 0.001 M, concentration(unknown compound) 0.00167 mg/ml
  forward direction; recombinant; 70 °C; Vmax 1.85e-05 ± 3.333e-07 mol s^-1 g^-1, concentration(unknown compound) 0.00167 mg/ml, concentration(Coenzyme A) 5e-06 M, Km(Citrate) 8.64e-06 ± 1.16e-06 M, concentration(Citrate) 0 to 0.0008 M, kcat/Km(Citrate) 1.08e+05 M^-1 s^-1, kcat 0.931 ± 0.017 s^-1
Thermus thermophilus: citrate (Si)-synthase (EC 2.3.3.1), lys20 (O87198). Source: Characterization of bacterial homocitrate synthase involved in lysine biosynthesis (PMID 12095615).
  reverse direction; activated by KCl; recombinant; pH 7.5, 50 °C; Km(Oxaloacetate) 0.000255 ± 6e-05 M, kcat 0.9667 ± 0.06667 s^-1, concentration(unknown compound) 0.035 mg/ml, concentration(Oxaloacetate) 5e-05 to 0.00125 M, concentration(Acetyl-CoA) 0.000125 M, kcat/Km(Oxaloacetate) 3833 M^-1 s^-1, concentration(KCl) 0.01 M
  reverse direction; activated by KCl; recombinant; pH 7.5, 50 °C; concentration(Oxaloacetate) 0.00125 M, Km(Acetyl-CoA) 2.8e-05 ± 5e-06 M, concentration(KCl) 0.01 M, kcat/Km(Acetyl-CoA) 3.5e+04 M^-1 s^-1, concentration(Acetyl-CoA) 2.5e-05 to 0.000125 M, kcat 0.9667 ± 0.05 s^-1, concentration(unknown compound) 0.035 mg/ml

Reaction: Coenzyme A + Citrate <-> H2O + Acetyl-CoA + Oxaloacetate (SABIO-RK)